Organisms with evidence: Arabidopsis thaliana, Pseudomonas aeruginosa, Vibrio cholerae, Bacillus subtilis, Escherichia coli str. K-12 substr. MG1655, Yersinia enterocolitica, Catharanthus roseus, Enterococcus faecalis, Synechocystis sp. PCC 6803, Mycobacterium tuberculosis H37Rv
Source: MetaCyc
The source copy stores no step order; order and directions below are inferred from shared metabolites.

Reactions in order:
1. chorismate <=> isochorismate (EC 5.4.4.2)
   enzyme: isochorismate synthase [Arabidopsis thaliana], encoded by ICS1 (At1g74710); located in chloroplast
   enzyme: isochorismate synthase [Pseudomonas aeruginosa], encoded by pchA (PA4231)
   enzyme: vibriobactin-specific isochorismate synthase [Vibrio cholerae], encoded by vibC (VC_0773)
   enzyme: isochorismate synthase [Bacillus subtilis], encoded by menF (BSU30830), dhbC (BSU31990)
   enzyme: isochorismate synthase, gene not recorded; cofactors: Mg2+
   enzyme: isochorismate synthase [Escherichia coli], encoded by entC (b0593); cofactors: Mg2+
   enzyme: isochorismate synthase [Escherichia coli], encoded by menF (b2265); cofactors: Mg2+; inhibited by N-ethylmaleimide, 2-mercaptoethanol, L-dithiothreitol; located in cytosol
   enzyme: isochorismate synthase [Yersinia enterocolitica], encoded by irp9 (Q9X9I8)
   enzyme: isochorismate synthase [Catharanthus roseus], encoded by ICS
2. H+ + isochorismate + 2-oxoglutarate => 2-succinyl-5-enolpyruvoyl-6-hydroxy-3-cyclohexene-1-carboxylate + CO2 (EC 2.2.1.9)
   enzyme: 2-succinyl-6-hydroxy-2,4-cyclohexadiene-1-carboxylate synthase, gene not recorded (protein PHYLLO [multifunctional])
   enzyme: 2-succinyl-5-enolpyruvyl-6-hydroxy-3-cyclohexene-1-carboxylate synthase [Bacillus subtilis], encoded by menD (BSU30820)
   enzyme: 2-succinyl-5-enolpyruvyl-6-hydroxy-3-cyclohexene-1-carboxylate synthase, gene not recorded; cofactors: thiamine diphosphate, Mn2+
   enzyme: 2-succinyl-5-enolpyruvyl-6-hydroxy-3-cyclohexene-1-carboxylate synthase [Escherichia coli], encoded by menD (b2264); cofactors: thiamine diphosphate, Mg2+, Mn2+; inhibited by tetrahydrothiamine diphosphate
   enzyme: 2-succinyl-5-enolpyruvyl-6-hydroxy-3-cyclohexene-1-carboxylate synthase [Enterococcus faecalis], encoded by menD (EF_0448)
   enzyme: 2-succinyl-5-enolpyruvyl-6-hydroxy-3-cyclohexene-1-carboxylate synthase [Synechocystis sp. PCC 6803], encoded by menD (sll0603)
   enzyme: 2-succinyl-5-enolpyruvyl-6-hydroxy-3-cyclohexene-1-carboxylate synthase [Arabidopsis thaliana], encoded by PHYLLO; located in chloroplast
3. 2-succinyl-5-enolpyruvoyl-6-hydroxy-3-cyclohexene-1-carboxylate => (1R,6R)-6-hydroxy-2-succinylcyclohexa-2,4-diene-1-carboxylate + pyruvate (EC 4.2.99.20)
   enzyme: (1R,6R)-2-succinyl-6-hydroxy-2,4-cyclohexadiene-1-carboxylate synthase [Escherichia coli], encoded by menH (b2263); located in cytosol
   enzyme: (1R,6R)-2-succinyl-6-hydroxy-2,4-cyclohexadiene-1-carboxylate synthase, gene not recorded (protein PHYLLO [multifunctional])
   enzyme: (1R,6R)-2-succinyl-6-hydroxy-2,4-cyclohexadiene-1-carboxylate synthase [Arabidopsis thaliana], encoded by PHYLLO; located in chloroplast
4. (1R,6R)-6-hydroxy-2-succinylcyclohexa-2,4-diene-1-carboxylate => 2-succinylbenzoate + H2O (EC 4.2.1.113)
   enzyme: o-succinylbenzoate synthase, gene not recorded (protein PHYLLO [multifunctional])
   enzyme: o-succinylbenzoate synthase [Escherichia coli], encoded by menC (b2261); cofactors: Mg2+; located in cytosol
   enzyme: O-succinylbenzoate synthase, gene not recorded; cofactors: thiamine diphosphate, Mn2+
   enzyme: o-succinylbenzoate synthase [Bacillus subtilis], encoded by menC (BSU30780)
   enzyme: o-succinylbenzoate synthase [Arabidopsis thaliana], encoded by PHYLLO; located in chloroplast
5. 2-succinylbenzoate + coenzyme A + ATP => 4-(2'-carboxyphenyl)-4-oxobutyryl-CoA + AMP + diphosphate (EC 6.2.1.26)
   enzyme: 2-succinylbenzoate--CoA ligase [Enterococcus faecalis], encoded by menE (EF_0446)
   enzyme: o-succinylbenzoate--CoA ligase [Synechocystis sp. PCC 6803], encoded by menE (Q55182)
   enzyme: 2-succinylbenzoate--CoA ligase [Bacillus subtilis], encoded by menE (BSU30790)
   enzyme: o-succinylbenzoate—CoA ligase [Escherichia coli], encoded by menE (b2260); cofactors: Mg2+; inhibited by Fe2+, Hg2+, diethylpyrocarbonate; located in cytosol
6. H+ + 4-(2'-carboxyphenyl)-4-oxobutyryl-CoA => 1,4-dihydroxy-2-naphthoyl-CoA + H2O (EC 4.1.3.36)
   enzyme: naphthoyl-CoA synthase [Bacillus subtilis], encoded by menB (BSU30800)
   enzyme: 1,4-dihydroxy-2-naphthoyl-CoA synthase [Escherichia coli], encoded by menB (b2262); cofactors: hydrogencarbonate; inhibited by 1,4-dihydroxy-2-naphthoyl-CoA (competitive), nitrate (competitive); located in cytosol
   enzyme: naphthoyl-CoA synthase [Synechocystis sp. PCC 6803], encoded by menB (P73495)
   enzyme: naphthoyl-CoA synthase [Mycobacterium tuberculosis], encoded by menB (Rv0548c)
7. 1,4-dihydroxy-2-naphthoyl-CoA + H2O => H+ + 1,4-dihydroxy-2-naphthoate + coenzyme A (EC 3.1.2.28)
   enzyme: 1,4-dihydroxy-2-naphthoyl-CoA thioesterase, gene not recorded (protein DHNA-CoA thioesterase)
   enzyme: 1,4-dihydroxy-2-naphthoyl-CoA thiolesterase, gene not recorded (protein PHYLLO [multifunctional])
   enzyme: 1,4-dihydroxy-2-naphthoyl-CoA hydrolase [Synechocystis sp. PCC 6803], encoded by slr0204
   enzyme: 1,4-dihydroxy-2-naphthoyl-CoA thioesterase [Arabidopsis thaliana], encoded by DHNAT2 (At5g48950); located in peroxisome
   enzyme: 1,4-dihydroxy-2-naphthoyl-CoA hydrolase [Escherichia coli], encoded by menI (b1686); located in cytosol
   enzyme: 1,4-dihydroxy-2-naphthoyl-CoA hydrolase [Arabidopsis thaliana], encoded by DHNAT1; located in peroxisome
   enzyme: 1,4-dihydroxy-2-naphthoyl-CoA hydrolase [Arabidopsis thaliana], encoded by PHYLLO; located in chloroplast
8. (2E,6E)-farnesyl diphosphate + 5 isopentenyl diphosphate => all-trans-octaprenyl diphosphate + 5 diphosphate (EC 2.5.1.90)
   enzyme: all-trans-octaprenyl-diphosphate synthase [Escherichia coli], encoded by ispB (b3187); cofactors: Mg2+; located in cytosol
   enzyme: octaprenyl diphosphate synthase, gene not recorded (protein solanesyl diphosphate synthase monomer)
9. all-trans-octaprenyl diphosphate + 1,4-dihydroxy-2-naphthoate + H+ => demethylmenaquinol-8 + diphosphate + CO2 (EC 2.5.1.74)
   enzyme: 1,4-dihydroxy-2-naphthoate octaprenyltransferase [Escherichia coli], encoded by menA (b3930); cofactors: Mg2+; located in inner membrane (sensu Gram-negative Bacteria)
   follows step 7

Genes (20): ICS1, pchA, vibC, menF, entC, dhbC, irp9, ICS, menD, PHYLLO, menH, menC, menE, menB, slr0204, DHNAT2, menI, DHNAT1, ispB, menA

The pathway described above is: superpathway of demethylmenaquinol-8 biosynthesis I

Identifier: PWY-5861
Synonyms: superpathway of demethylmenaquinone-8 biosynthesis I
Pathway class: Demethylmenaquinol-8 Biosynthesis
Sub-pathways: demethylmenaquinol-8 biosynthesis I; 2-carboxy-1,4-naphthoquinol biosynthesis; octaprenyl diphosphate biosynthesis
Linked pathways: chorismate -> chorismate biosynthesis I; (2E,6E)-farnesyl diphosphate -> trans, trans-farnesyl diphosphate biosynthesis; 2-demethylmenaquinone-8 -> menaquinol-8 biosynthesis; demethylmenaquinol-8 -> menaquinol-8 biosynthesis
Expected taxonomic range: Bacteria
Key reactions: o-succinylbenzoate-CoA ligase
